Non-Galactosylated-Galactose-Acceptors (cpd27676) in ModelSEED biochemistry

formula HOR, charge 0; SMILES *O

Synonyms: a non galactosylated galactose acceptor

MetaCyc Non-Galactosylated-Galactose-Acceptors

Formed in:
- H2O + Galactosylated-Galactose-Acceptors <=> beta D-Galactose + Non-Galactosylated-Galactose-Acceptors (rxn17950, EC 3.2.1.23)
- H2O + Alpha-D-Galactosides <=> alpha-D-Galactose + Non-Galactosylated-Galactose-Acceptors (rxn40716, EC 3.2.1.22)
- H2O + Beta-Galactofuranosides <=> Galactose + Non-Galactosylated-Galactose-Acceptors (rxn41157, EC 3.2.1.146)
- H2O + Beta-D-Galactosides <=> Galactose + Non-Galactosylated-Galactose-Acceptors (rxn43146)